MAPK14 (Homo sapiens): relations recorded in PhosphoSitePlus

MAPK14 changes the state of ADAM17 [PMID 10497257, 10601018, 12058067, 12621058, 18187448, 18722532 and 17 more]; BCL2 [PMID 9312139, 9735392, 10567572, 10669763, 10766756, 11077443 and 19 more]; CASP3 [PMID 14970175, 18790767, 29414778, 33176141, 36176197]; CBX4 [PMID 15563468, 17018294, 30317550]; MAPKAPK2 [PMID 8622688, 8626550, 8774846, 8846784, 9169478, 9393975 and 43 more]; MAPKAPK5 [PMID 9628874, 17254968, 18669648, 19690332, 20734105, 21983960 and 6 more]; MEF2A [PMID 9069290, 9858528, 9988769, 10330143, 10805738, 10849446 and 22 more]; MEF2C [PMID 9069290, 9384584, 9858528, 9988769, 10330143, 10805738 and 1 more]; MEF2D [PMID 9069290, 9858528, 9988769, 10330143, 10805738, 16964243 and 45 more]; MKNK1 [PMID 16982703, 17130135, 17590453, 17689282, 18299328, 19574459 and 3 more]; NR3C1 [PMID 11861974, 12000743, 12351702, 14592955, 15774500, 15817653 and 35 more]; RPS6KA4 [PMID 9687510, 9792677, 9873047, 10806207, 17429437, 17495961 and 2 more]; RPS6KA5 [PMID 9687510, 9792677, 9873047, 14578350, 15133024, 15522277 and 10 more]; STAT3 [PMID 7543024, 8782827, 9153303, 9305919, 10201984, 10521505 and 189 more]; TAB1 [PMID 8638164, 11460167, 14592977, 15590691, 16845370, 18021073 and 7 more].
MAPK14 controls phosphorylation of ADAM17 [PMID 12058067, 18187448, 18722532, 20188673, 21570469, 21586567 and 13 more]; AGO2 [PMID 18476811, 19664994, 21071408, 21983960, 23186163, 23312004 and 14 more]; AIMP2 [PMID 27197155]; AR [PMID 7565807, 12015328, 15239671, 15684382, 16282370, 20068182 and 5 more]; ATF2 [PMID 7535770, 7737129, 7737130, 7824938, 7839144, 9763608 and 84 more]; ATF6 [PMID 9685422, 24719451, 25135476, 27251275, 37239128]; BACE1 [PMID 26663083]; BAZ1B [PMID 19776015, 21983960, 23312004, 23749302, 24719451, 25850435 and 4 more]; BCL2 [PMID 9312139, 9735392, 10567572, 10669763, 10766756, 11077443 and 18 more]; BCL2L1 [PMID 12633850, 17369848, 18794113, 18974096, 19574224, 20363734 and 10 more]; BUB3 [PMID 15302935, 18452278, 18669648, 19664994, 22067460, 23186163 and 7 more]; CASP3 [PMID 14970175, 29414778, 33176141]; CASP8 [PMID 14970175]; CBX4 [PMID 17018294, 30317550]; CCND2 [PMID 17486076, 22617229, 24705253, 27843138]; CDKN1A [PMID 11779850, 12058028, 12730199, 15964852, 16508017, 16964243 and 19 more]; CDKN2D [PMID 19063602, 29531090, 32874495]; CDT1 [PMID 21856198, 21930785, 23186163, 23312004, 23749302, 25159151 and 1 more]; CDX2 [PMID 16027724]; CORO1B [PMID 16027158, 17350576, 22619279, 25800056, 27592029, 33275893]; CRYAB [PMID 8175657, 9368070, 10706390, 11096101, 11158243, 12060738 and 24 more]; DDIT3 [PMID 8650547]; DDX5 [PMID 23110695, 23749302, 25159151]; DROSHA [PMID 19651622, 20363803, 20554852, 21406692, 21674040, 21712546 and 10 more]; EEA1 [PMID 16138080].
MAPK14 controls phosphorylation of EGFR [PMID 1939237, 2115882, 2543683, 3138233, 7505275, 7805884 and 55 more]; EIF2AK2 [PMID 9528799, 11337501, 15880455, 17404396, 32690681, 32801355 and 6 more]; EIF2S1 [PMID 3352609, 7622470, 7641700, 9930704, 11432733, 11513750 and 85 more]; ELAVL1 [PMID 17317627, 19528229, 21745814, 21862584, 24865968, 24968827 and 2 more]; ELK1 [PMID 8262053, 8688081, 8887554, 9130707, 10637505, 11145955 and 23 more]; ELK4 [PMID 9130707, 26028036]; EPS15 [PMID 18088087, 19276368, 19413330, 19651622, 19664994, 20058876 and 32 more]; ESR1 [PMID 7476978, 7491495, 8308015, 9528769, 10428798, 10949034 and 88 more]; ETV6 [PMID 12435397, 15060146, 18022807, 18669648, 19369195, 19651622 and 28 more]; EWSR1 [PMID 19076070, 33293370]; EZH2 [PMID 18669648, 19276368, 19664994, 19691289, 20860994, 20887952 and 10 more]; F3 [PMID 12920028, 15039423, 15098027, 15630487, 18297283, 20076769 and 7 more]; FGFR1 [PMID 18411303, 23405013, 24141780, 31146385]; FH [PMID 21712546, 23186163, 23312004, 24275569, 24719451, 25159151 and 4 more]; FOXC1 [PMID 16492674, 18212344, 18669648, 18691976, 19413330, 21659604 and 13 more]; FOXC2 [PMID 23878394, 26804168, 27292262]; FOXN3 [PMID 19690332, 21983960, 23749302, 27362937, 36794705]; FOXO3 [PMID 18204439, 19651622, 19690332, 20068231, 20071362, 20363803 and 20 more]; FPR1 [PMID 22447027]; GATA2 [PMID 22115753, 23186163, 25056917, 25159151, 27251275, 27545880]; GJA1 [PMID 15605363, 15958277, 17551925, 17629739, 18047584, 21983960 and 14 more]; GRHL3 [PMID 29702134]; GSK3B [PMID 15302935, 16039586, 17192257, 17446864, 18451303, 18669648 and 19 more]; HBP1 [PMID 14612426, 24719451, 25159151, 27251275]; HNF4A [PMID 16351573, 17317687, 21708125, 23836654, 24670416, 28196117].
MAPK14 controls phosphorylation of HSF1 [PMID 8940068, 9535852, 12646186, 12665592, 12917326, 15302935 and 95 more]; HSPB1 [PMID 1332886, 7750577, 8626550, 9628874, 22394512, 23186163 and 5 more]; HTRA2 [PMID 17906618, 21701498, 21701785, 24662565]; IFNAR1 [PMID 19948722, 21666722, 21695243, 23045272, 28122987]; ISL1 [PMID 33962568, 34329593]; JDP2 [PMID 12225289, 21712546, 22617229, 23186163, 23312004, 24719451 and 3 more]; KARS1 [PMID 22751010, 30188867]; KAT5 [PMID 21712546, 23685072, 23749302, 24719451, 25159151, 25544752 and 1 more]; KCNB1 [PMID 19622611, 22745487, 23857585, 23911959, 25893644, 26115091]; KCNQ2 [PMID 27621207]; KHSRP [PMID 16364914]; KRT8 [PMID 9211903, 10362538, 10623656, 11781324, 11788583, 15368451 and 25 more]; LAMP2 [PMID 29176575, 33685990]; LIMK1 [PMID 16456544, 17192257, 18669648, 18691976, 18707149, 19369195 and 18 more]; MAFA [PMID 18042454, 19407223, 23660596, 35406570]; MAOA [PMID 19645722, 19650872]; MAP4 [PMID 9398320, 10791892, 19415658, 19664995, 19691289, 20068230 and 22 more]; MAPKAPK2 [PMID 8846784, 9169478, 9528766, 10066828, 12171911, 15271996 and 34 more]; MAPKAPK5 [PMID 9628874, 17254968, 18669648, 19690332, 20734105, 21983960 and 6 more]; MAPT [PMID 8318230, 8506352, 8858002, 8930358, 9062903, 9614189 and 240 more]; MDM4 [PMID 27927748]; MEF2A [PMID 9858528, 10849446, 12586839, 12691662, 15340086, 16484498 and 18 more]; MEF2C [PMID 9069290, 9384584, 9858528, 26660426]; MEF2D [PMID 16964243, 17081983, 18212344, 18491316, 18669648, 18691976 and 40 more]; MFF [PMID 17081983, 18212344, 18707149, 19651622, 20068231, 20164059 and 23 more].
MAPK14 controls phosphorylation of MKNK1 [PMID 16982703, 17130135, 17590453, 17689282, 18299328, 19574459 and 3 more]; MRTFA [PMID 18669648, 20363803, 21983960, 22424773, 22496350, 22964224 and 9 more]; MYLK [PMID 21712546, 21983960, 23312004, 23911959, 24275569, 24719451 and 2 more]; NCF1 [PMID 8089108, 8130204, 8626435, 9435318, 10400704, 10559253 and 33 more]; NCOA3 [PMID 15383283, 16456540, 16760465, 16964243, 17574025, 18669648 and 18 more]; NFATC1 [PMID 10652349, 15304486, 24863062]; NFATC4 [PMID 11997522, 17213202]; NLRP1 [PMID 36315050]; NOS3 [PMID 16270749, 19962452, 20213743, 23312004, 24275569, 27251275 and 4 more]; NOXA1 [PMID 20110267, 23186163, 23312004, 24719451, 27251275]; NR3C1 [PMID 12000743, 12351702, 15817653, 16125839, 17185395, 17391526 and 32 more]; PAK6 [PMID 15550393, 23312004, 24719451]; PDX1 [PMID 12810726]; PIP4K2B [PMID 16949365, 18691976, 19369195, 21983960, 24719451, 24782546 and 1 more]; POU3F2 [PMID 30804224]; PPARGC1A [PMID 9374491, 10601328, 11481440, 11741533, 17099248, 19112161 and 4 more]; PRKCE [PMID 18604201, 18691976, 25159151, 34143863]; PRKN [PMID 15557340, 17327227, 22724072, 25216678, 34990728, 35256949]; PTPN7 [PMID 10206983, 10559944, 16226275, 16441242, 18088087, 23186163 and 3 more]; PXN [PMID 14970194, 18083107, 18180459, 18669648, 18691976, 19651622 and 32 more]; RAB7A [PMID 18578522, 18669648, 19690332, 20068231, 20164059, 20166139 and 24 more]; RB1 [PMID 1756735, 9190208, 11439341, 12646568, 15355984, 17599043 and 53 more]; RBM17 [PMID 17081983, 18707149, 19413330, 19651622, 20068231, 20230923 and 29 more]; RBPJ [PMID 22302987]; RBSN [PMID 16138080, 18220336, 19276368, 21659604, 21712546, 24782546].
MAPK14 controls phosphorylation of RPS27 [PMID 18691976, 18847512, 19690332, 20068231, 20097925, 20562096 and 13 more]; RPS6KA4 [PMID 10806207, 17429437, 17495961, 19933278, 27251275]; RPS6KA5 [PMID 9687510, 14578350, 15133024, 15522277, 15568999, 15728587 and 8 more]; S100A9 [PMID 2478889, 15905572, 17429438, 18318008, 19367720, 19369195 and 11 more]; SHC1 [PMID 16251354, 25159151]; SKP2 [PMID 9858587, 18239684, 18669648, 18691976, 19276368, 19651622 and 25 more]; SLC6A2 [PMID 21498515, 28017803]; SLC6A4 [PMID 19270731, 24450286]; SLC9A1 [PMID 9776729, 11604491, 18669648, 18701649, 20068231, 23602949 and 4 more]; SMAD9 [PMID 21712546, 22394512, 23749302, 24719451, 25850435, 27251275]; SNAI1 [PMID 15448698, 15647282, 19004823, 19923321, 20305697, 31209060]; SNX27 [PMID 19664994, 20363803, 20393185, 22617229, 23186163, 23312004 and 8 more]; SOX9 [PMID 24782546, 27929080]; SREBF1 [PMID 16825193, 19126544, 22384276, 25159151, 25353341, 26759235]; STAT1 [PMID 7543024, 9153303, 10201984, 10542198, 10645003, 10748192 and 93 more]; STAT3 [PMID 7543024, 8782827, 9153303, 9305919, 10201984, 10521505 and 188 more]; SUCLA2 [PMID 23312004, 23749302, 24719451, 25159151, 27251275, 33991485]; TAB1 [PMID 14592977, 15590691, 16845370, 18021073, 19076070, 19393267 and 5 more]; TP53 [PMID 1406679, 8327466, 9363941, 9372954, 9733515, 9744860 and 452 more]; TP63 [PMID 22617229, 23166821, 23420876, 27251275, 30301786, 34761935 and 1 more]; TRIM28 [PMID 15302935, 16083285, 16964243, 17287340, 17446864, 17494752 and 84 more]; TRIM9 [PMID 29669288]; TWIST1 [PMID 21502402, 22617229, 24719451, 25850435, 26959880, 26975371 and 4 more]; TXNIP [PMID 18669648, 20068231, 23186163, 30410860]; USF1 [PMID 11532965, 16622840, 19389701, 21873430].
MAPK14 controls phosphorylation of USP21 [PMID 28254948]; ZAP70 [PMID 23749302, 29440413]; ZNHIT1 [PMID 17380123].
MAPK14 has its phosphorylation controlled by FYN [PMID 9393975, 10744763, 14724572, 15686620, 15735648, 24863062]; GRK2 [PMID 17055984]; LCK [PMID 7592586, 8636072, 8798750, 9169478, 9362518, 10066828 and 14 more]; MAP2K3 [PMID 7535770, 7592586, 7693711, 7839144, 7914033, 7997261 and 397 more]; MAP2K4 [PMID 7592586, 7693711, 7839144, 7914033, 7997261, 8622669 and 374 more]; MAP2K6 [PMID 7535770, 7592586, 7693711, 7839144, 7914033, 7997261 and 403 more]; MAP3K5 [PMID 7839144, 8622669, 10201954, 10644746, 10712263, 10747897 and 349 more]; MAP3K6 [PMID 7839144, 8622669, 10201954, 10644746, 10712263, 10747897 and 349 more]; RET [PMID 7839144, 8622669, 10201954, 10644746, 10712263, 10747897 and 345 more]; ZAP70 [PMID 15735648, 24863062].
MAPK14 has its state changed by FYN [PMID 9393975, 10744763, 12110590, 14724572, 15686620, 15735648 and 1 more]; MAP2K3 [PMID 7535770, 7592586, 7693711, 7839144, 7914033, 7997261 and 397 more]; MAP2K4 [PMID 7592586, 7693711, 7839144, 7914033, 7997261, 8622669 and 374 more]; MAP2K6 [PMID 7535770, 7592586, 7693711, 7839144, 7914033, 7997261 and 403 more].